Reaction: PMF [side 1] + Tryptophanyl-Alanyl-Proline [side 1] = PMF [side 2] + Tryptophanyl-Alanyl-Proline [side 2]
Mass and charge balanced. Transport between compartments.
Compounds:
- PMF (MNXM01; mnx:PMF), H, charge 1, SMILES [H+]
- Tryptophanyl-Alanyl-Proline (MNXM744925; biggM:trpalapro), C19H24N4O4, charge 0, SMILES C[C@H](NC(=O)[C@@H](N)CC1=CNC2=C1C=CC=C2)C(=O)N1CCC[C@H]1C(=O)O

The same reaction in each source database:
- BiGG: H+ [cytosol] + Tryptophanyl-Alanyl-Proline [cytosol] = H+ [extracellular] + Tryptophanyl-Alanyl-Proline [extracellular]
- VMH: h [extracellular] + Tryptophanyl-Alanyl-Proline [extracellular] => h [cytosol] + Tryptophanyl-Alanyl-Proline [cytosol]

Names: Transport of TrpAlaPro, Extracellular

Source identifiers: BiGG TRPALAPROt, VMH TRPALAPROt
MetaNetX MNXR163043
